# KCNK6
Organism: Homo sapiens
Protein name: Potassium channel subfamily K member 6

Ligands in cell-cell communication lists:
Quinidine: listed by MetaLinksDB; metabolite inhibition; score 820